Regulon: Fur regulon
Species: Azospirillum sp. B510
Database: RegPrecise 3
Biological process: Iron homeostasis
Effector: Iron ion, (Fe2+)
Regulator family: FUR
Regulator locus tag: AZL_003780, AZL_024860
Regulog: Fur - Rhodospirillales
Regulator type: Transcription factor
Regulation mode: repressor (activator)
Size: 14 genes in 7 operons
Method: comparative genomics reconstruction; positions are relative to the first gene's start codon

Regulated operons:
Operon SSF49503-mtr2
  Site: AATGATTTTCACAAGCAAA at -60 (score 3.7)
  SSF49503 (AZL_015580): Cupredoxin
  mtr2 (AZL_015570): High-affinity Fe2+/Pb2+ permease
Operon bfd
  Sites: TATGCGATTGGTTCGCAAC at -101 (score 4.9); GTTGACAACGATTCTCACT at -76 (score 4.2)
  bfd (AZL_011850): Bacterioferritin-associated ferredoxin
Operon omp15
  Sites: AACGCGATTGATTCTGAAT at -31 (score 4.5); ATTGATTCTGAATCGCATA at -25 (score 4.3)
  omp15 (AZL_a07740): TonB-dependent siderophore receptor
Operon omp8
  Sites: ATTGAAGATGATAATCATT at -59 (score 4.1); GATGATAATCATTTGCACT at -53 (score 4.7); AATGAGAATGATTCTTATT at -20 (score 5.4)
  omp8 (AZL_d04450): TonB-dependent siderophore receptor
Operon feoA-feoB
  Site: AATGAAAGTGATTCGCAGA at -79 (score 5)
  feoA (AZL_b04590): Ferrous iron transport protein A
  feoB (AZL_b04580): Ferrous iron transport protein B
Operon bfr1-bfr2
  Sites: ATTGACATTGATTCTCAAG at -175 (score 4.7); AATGATAGTGACTATCAAC at -109 (score 4.8)
  bfr1 (AZL_023850): Bacterioferritin
  bfr2 (AZL_023860): Bacterioferritin (cytochrome b1)
Operon AZL_e01200-AZL_e01190-AZL_e01180-AZL_e01170-AZL_e01160
  Site: ACTGATAATTAATCTCATT at -211 (score 5)
  AZL_e01200: MATE efflux family protein
  AZL_e01190: Ferrichrome ABC transporter, periplasmic binding protein
  AZL_e01180: Iron complex ABC transport system, permease protein
  AZL_e01170: Iron complex ABC transport system, permease protein
  AZL_e01160: Iron complex ABC transport system, ATP-binding protein
